SEPTIN5 (septin 5)
Signalling relations curated in SPIKE. Organism: Homo sapiens.

- Upstream: PRKN inhibits (-) SEPTIN5 by ubiquitination [Morris 2010, PMID 20418918]
- Upstream: PRKN regulates (effect not stated) SEPTIN5 by ubiquitination [Imai 2004, PMID 15194120]
- Upstream: PRKN activates (+) SEPTIN5. Extracted automatically from Kegg XML filespath:hsa05020
- Downstream: SEPTIN5 regulates (effect not stated) STX1A. Extracted automatically from Kegg XML filespath:hsa05020
- Interacts with: SEPTIN8 (Y2H) [PMID 16767699, 17145710]; PFN2 (IP) [PMID 16169070]; SEPTIN11 (Y2H) [PMID 17145710]; KAT7 (IP) [PMID 16169070]; LSM8 (Y2H) [PMID 17145710]